# Quinoline-3-carboxamides
KEGG compound C11694

[Properties]
- Formula: C21H14FN3O2
- Exact mass: 359.107
- Mol weight: 359.3532

[Cross-references]
- PubChem: 13859
- ChEBI: 8729
- NIKKAJI: J556.053E
